MNXR185197: reaction in the MetaNetX namespace

Reaction: CTP + formate = CO2 + H2O
Not balanced or not checked.
Compounds:
- CTP (MNXM1103718; chebi:37563), C9H12N3O14P3, charge -4, SMILES NC1=NC(=O)N([C@@H]2O[C@H](COP(=O)([O-])OP(=O)([O-])OP(=O)([O-])[O-])[C@@H](O)[C@H]2O)C=C1
- formate (MNXM39; chebi:15740), CHO2, charge -1, SMILES [H]C(=O)[O-]
- CO2 (MNXM13; chebi:16526), CO2, charge 0, SMILES O=C=O
- H2O (WATER; mnx:WATER), H2O, charge 0, SMILES [H]O[H]

The same reaction in each source database:
- ModelSEED rxn43505: Formate + CTP + H+ = H2O + CO2
